HMOX2 (Homo sapiens): relations recorded in Comparative Toxicogenomics Database
Pathway Commons computed the links between genes from records about chemicals. Many just mean that two genes share a chemical or a treatment in the cited papers.

HMOX2 has its expression controlled by INS [PMID 28628672]; NOG [PMID 27188386].
HMOX2 has its state changed by OGA.
HMOX2 is affected by (-)-epigallocatechin 3-gallate [PMID 22079256]; (-)-quinic acid [PMID 21751221]; 17beta-estradiol [PMID 21826169]; 2,3,7,8-tetrachlorodibenzodioxine [PMID 16039398, 28213091]; 3-isobutyl-1-methyl-7H-xanthine [PMID 28628672]; 4,4'-sulfonyldiphenol [PMID 31945527]; Aflatoxin B2 alpha [PMID 30157460]; Arsenic Trioxide [PMID 20458559]; Bisphenol B [PMID 34186270]; Lactic Acid [PMID 30851411]; N,N,N',N'-tetrakis(2-pyridylmethyl)ethylenediamine [PMID 12888634]; aflatoxin B1 [PMID 28458013]; all-trans-retinoic acid [PMID 20349282]; aristolochic acid A [PMID 33212167]; benzo[a]pyrene [PMID 27901495]; benzo[e]pyrene [PMID 30157460]; bis(2-ethylhexyl) phthalate [PMID 31163220]; bisphenol A [PMID 21826169, 28628672]; bisphenol F [PMID 28628672]; bortezomib; carbonyl cyanide p-trifluoromethoxyphenylhydrazone [PMID 16039398]; copper(II) sulfate [PMID 19549813]; dexamethasone [PMID 28628672]; dichlorine [PMID 35065218]; disodium selenite [PMID 18175754].
HMOX2 is affected by diuron [PMID 35967413]; dorsomorphin [PMID 27188386]; enzyme inhibitor [PMID 23301498]; gallic acid [PMID 34408198]; hydrogen peroxide [PMID 21751221]; indometacin [PMID 28628672]; ivermectin [PMID 32959892]; methapyrilene [PMID 30157460]; pinosylvin [PMID 23333577]; potassium chromate [PMID 22079256]; reactive oxygen species [PMID 25800948]; sodium arsenite [PMID 21396911, 34032870]; sodium dodecyl sulfate [PMID 31734321]; tert-butyl hydroperoxide [PMID 27509014]; titanium dioxide [PMID 19695317]; trichostatin A [PMID 24935251]; urethane [PMID 28818685]; valproic acid [PMID 23179753, 25979313, 26272509, 27188386, 28001369, 29154799]; zoledronic acid [PMID 20349282].